Valine, Pantothenate and coa biosynthesis in an organism that the file does not name
Subsystem of OptFlux repository model iJK849, a genome-scale metabolic model of an organism that the file does not name. It holds 1 reaction.

- 2 pyr => s2acetlac + CO2 in the cytosol. s2acetlac synthase, no gene assigned.